LINC01623 (Homo sapiens): relations recorded in Comparative Toxicogenomics Database

LINC01623 is affected by bisphenol A [PMID 31601247].